# CEP164
Organism: Homo sapiens

Complexes listed under this subunit:
- CEP164 x2 [PDB; PDB:7o3b, PDB:7o06]
- CEP164-TTBK2 complex: TTBK2, CEP164 [CORUM; PMID 22863007]
- CCDC92-CEP164 complex: CCDC92, CEP164 [CORUM; PMID 22863007]